Haecon_GEMv05: Formation and hydrolysis of cholesterol esters (part 1 of 2)
Organism: Haemonchus contortus
179 reactions and 4 genes.

- cholesterol-ester plasma pool -> 0.0001 cholesterol-ester-10,13,16,19-docosa + 0.0001 cholesterol-ester-10,13,16-docosa + 0.0001 cholesterol-ester-10-hepta + 0.0001 cholesterol-ester-11,14,17-eico + 0.0001 cholesterol-ester-11,14-eicosa + 0.0001 cholesterol-ester-11-docose + 0.0001 cholesterol-ester-11-eico + 0.0001 cholesterol-ester-12,15,18,21-tetracosa + 0.0001 cholesterol-ester-13,16,19-doco + 0.0001 cholesterol-ester-13,16-docosa + 0.0001 cholesterol-ester-13-docose + 0.0001 cholesterol-ester-13-eicose + 0.0001 cholesterol-ester-13-octade + 0.0001 cholesterol-ester-15-tetra + 0.0041 cholesterol-ester-4,7,10,13,16,19-doco + 0.0001 cholesterol-ester-4,7,10,13,16-docosa + 0.0071 cholesterol-ester-5,8,11,14,17-eico + 0.0001 cholesterol-ester-5,8,11-eico + 0.0001 cholesterol-ester-5-tetra + 0.0001 cholesterol-ester-6,9,12,15,18,21-tetra + 0.0001 cholesterol-ester-6,9,12,15,18-tetraco + 0.0001 cholesterol-ester-6,9,12,15-octa + 0.0001 cholesterol-ester-6,9-octa + 0.0001 cholesterol-ester-7,10,13,16,19-docosa + 0.0001 cholesterol-ester-7,10,13,16-docosa + 0.0406 cholesterol-ester-7-hexa + 0.0001 cholesterol-ester-7-octade + 0.0001 cholesterol-ester-7-tetrade + 0.0001 cholesterol-ester-8,11,14,17-eico + 0.0001 cholesterol-ester-8,11-eico + 0.0001 cholesterol-ester-9,12,15,18,21-tetra + 0.0001 cholesterol-ester-9,12,15,18-tetraco + 0.0001 cholesterol-ester-9-eicose + 0.0001 cholesterol-ester-9-heptade + 0.0001 cholesterol-ester-9-octa + 0.0001 cholesterol-ester-9-tetrade + 0.0518 cholesterol-ester-arach + 0.0001 cholesterol-ester-cis-vac + 0.005 cholesterol-ester-dihomo-gamma + 0.0001 cholesterol-ester-docosa + 0.0001 cholesterol-ester-eico + 0.0001 cholesterol-ester-gamma-lin + 0.0001 cholesterol-ester-heneico + 0.0001 cholesterol-ester-hepta + 0.0001 cholesterol-ester-hexacosa + 0.0001 cholesterol-ester-hexecose + 0.0001 cholesterol-ester-laur + 0.5254 cholesterol-ester-lin + 0.0061 cholesterol-ester-linolen + 0.0081 cholesterol-ester-myrist + 0.0001 cholesterol-ester-nanode + 0.1958 cholesterol-ester-ol + 0.138 cholesterol-ester-palm + 0.0001 cholesterol-ester-palmn + 0.0001 cholesterol-ester-penta + 0.0132 cholesterol-ester-stea + 0.0001 cholesterol-ester-tetraco + 0.0001 cholesterol-ester-trico + 0.0001 cholesterol-ester-tridec in the lysosome. MAR03537, no gene assigned.
- cholesterol-ester-10,13,16,19-docosa + H2O -> 10,13,16,19-docosatetraenoic acid + cholesterol + H+ in the lysosome. Steryl-ester acylhydrolase (EC 3.1.1.13), encoded by V3C99_000399 or V3C99_000401 or V3C99_000731.
- cholesterol-ester-10,13,16-docosa + H2O -> 10,13,16-docosatriynoic acid + cholesterol + H+ in the lysosome. Steryl-ester acylhydrolase (EC 3.1.1.13), encoded by V3C99_000399 or V3C99_000401 or V3C99_000731.
- cholesterol-ester-10-hepta + H2O -> (10Z)-heptadecenoic acid + cholesterol + H+ in the lysosome. Steryl-ester acylhydrolase (EC 3.1.1.13), encoded by V3C99_000399 or V3C99_000401 or V3C99_000731.
- cholesterol-ester-11,14,17-eico + H2O -> (11Z,14Z,17Z)-eicosatrienoic acid + cholesterol + H+ in the lysosome. Steryl-ester acylhydrolase (EC 3.1.1.13), encoded by V3C99_000399 or V3C99_000401 or V3C99_000731.
- cholesterol-ester-11,14-eicosa + H2O -> (11Z,14Z)-eicosadienoic acid + cholesterol + H+ in the lysosome. Steryl-ester acylhydrolase (EC 3.1.1.13), encoded by V3C99_000399 or V3C99_000401 or V3C99_000731.
- cholesterol-ester-11-docose + H2O -> cholesterol + cis-cetoleic acid + H+ in the lysosome. Steryl-ester acylhydrolase (EC 3.1.1.13), encoded by V3C99_000399 or V3C99_000401 or V3C99_000731.
- cholesterol-ester-11-eico + H2O -> cholesterol + cis-gondoic acid + H+ in the lysosome. Steryl-ester acylhydrolase (EC 3.1.1.13), encoded by V3C99_000399 or V3C99_000401 or V3C99_000731.
- cholesterol-ester-12,15,18,21-tetracosa + H2O -> 12,15,18,21-tetracosatetraenoic acid + cholesterol + H+ in the lysosome. Steryl-ester acylhydrolase (EC 3.1.1.13), encoded by V3C99_000399 or V3C99_000401 or V3C99_000731.
- cholesterol-ester-13,16,19-doco + H2O -> 13,16,19-docosatrienoic acid + cholesterol + H+ in the lysosome. Steryl-ester acylhydrolase (EC 3.1.1.13), encoded by V3C99_000399 or V3C99_000401 or V3C99_000731.
- cholesterol-ester-13,16-docosa + H2O -> (13Z,16Z)-docosadienoic acid + cholesterol + H+ in the lysosome. Steryl-ester acylhydrolase (EC 3.1.1.13), encoded by V3C99_000399 or V3C99_000401 or V3C99_000731.
- cholesterol-ester-13-docose + H2O -> cholesterol + cis-erucic acid + H+ in the lysosome. Steryl-ester acylhydrolase (EC 3.1.1.13), encoded by V3C99_000399 or V3C99_000401 or V3C99_000731.
- cholesterol-ester-13-eicose + H2O -> (13Z)-eicosenoic acid + cholesterol + H+ in the lysosome. Steryl-ester acylhydrolase (EC 3.1.1.13), encoded by V3C99_000399 or V3C99_000401 or V3C99_000731.
- cholesterol-ester-13-octade + H2O -> (13Z)-octadecenoic acid + cholesterol + H+ in the lysosome. Steryl-ester acylhydrolase (EC 3.1.1.13), encoded by V3C99_000399 or V3C99_000401 or V3C99_000731.
- cholesterol-ester-15-tetra + H2O -> cholesterol + H+ + nervonic acid in the lysosome. Steryl-ester acylhydrolase (EC 3.1.1.13), encoded by V3C99_000399 or V3C99_000401 or V3C99_000731.
- cholesterol-ester-4,7,10,13,16,19-doco + H2O -> cholesterol + DHA + H+ in the lysosome. Steryl-ester acylhydrolase (EC 3.1.1.13), encoded by V3C99_000399 or V3C99_000401 or V3C99_000731.
- cholesterol-ester-4,7,10,13,16-docosa + H2O -> (4Z,7Z,10Z,13Z,16Z)-DPA + cholesterol + H+ in the lysosome. Steryl-ester acylhydrolase (EC 3.1.1.13), encoded by V3C99_000399 or V3C99_000401 or V3C99_000731.
- cholesterol-ester-5,8,11,14,17-eico + H2O -> cholesterol + EPA + H+ in the lysosome. Steryl-ester acylhydrolase (EC 3.1.1.13), encoded by V3C99_000399 or V3C99_000401 or V3C99_000731.
- cholesterol-ester-5,8,11-eico + H2O -> cholesterol + H+ + mead acid in the lysosome. Steryl-ester acylhydrolase (EC 3.1.1.13), encoded by V3C99_000399 or V3C99_000401 or V3C99_000731.
- cholesterol-ester-5-tetra + H2O -> cholesterol + H+ + physeteric acid in the lysosome. Steryl-ester acylhydrolase (EC 3.1.1.13), encoded by V3C99_000399 or V3C99_000401 or V3C99_000731.
- cholesterol-ester-6,9,12,15,18,21-tetra + H2O -> (6Z,9Z,12Z,15Z,18Z,21Z)-THA + cholesterol + H+ in the lysosome. Steryl-ester acylhydrolase (EC 3.1.1.13), encoded by V3C99_000399 or V3C99_000401 or V3C99_000731.
- cholesterol-ester-6,9,12,15,18-tetraco + H2O -> (6Z,9Z,12Z,15Z,18Z)-TPA + cholesterol + H+ in the lysosome. Steryl-ester acylhydrolase (EC 3.1.1.13), encoded by V3C99_000399 or V3C99_000401 or V3C99_000731.
- cholesterol-ester-6,9,12,15-octa + H2O -> cholesterol + H+ + stearidonic acid in the lysosome. Steryl-ester acylhydrolase (EC 3.1.1.13), encoded by V3C99_000399 or V3C99_000401 or V3C99_000731.
- cholesterol-ester-6,9-octa + H2O -> (6Z,9Z)-octadecadienoic acid + cholesterol + H+ in the lysosome. Steryl-ester acylhydrolase (EC 3.1.1.13), encoded by V3C99_000399 or V3C99_000401 or V3C99_000731.
- cholesterol-ester-7,10,13,16,19-docosa + H2O -> cholesterol + DPA + H+ in the lysosome. Steryl-ester acylhydrolase (EC 3.1.1.13), encoded by V3C99_000399 or V3C99_000401 or V3C99_000731.
- cholesterol-ester-7,10,13,16-docosa + H2O -> adrenic acid + cholesterol + H+ in the lysosome. Steryl-ester acylhydrolase (EC 3.1.1.13), encoded by V3C99_000399 or V3C99_000401 or V3C99_000731.
- cholesterol-ester-7-hexa + H2O -> 7-palmitoleic acid + cholesterol + H+ in the lysosome. Steryl-ester acylhydrolase (EC 3.1.1.13), encoded by V3C99_000399 or V3C99_000401 or V3C99_000731.
- cholesterol-ester-7-octade + H2O -> (7Z)-octadecenoic acid + cholesterol + H+ in the lysosome. Steryl-ester acylhydrolase (EC 3.1.1.13), encoded by V3C99_000399 or V3C99_000401 or V3C99_000731.
- cholesterol-ester-7-tetrade + H2O -> (7Z)-tetradecenoic acid + cholesterol + H+ in the lysosome. Steryl-ester acylhydrolase (EC 3.1.1.13), encoded by V3C99_000399 or V3C99_000401 or V3C99_000731.
- cholesterol-ester-8,11,14,17-eico + H2O -> cholesterol + H+ + omega-3-arachidonic acid in the lysosome. Steryl-ester acylhydrolase (EC 3.1.1.13), encoded by V3C99_000399 or V3C99_000401 or V3C99_000731.
- cholesterol-ester-8,11-eico + H2O -> 8,11-eicosadienoic acid + cholesterol + H+ in the lysosome. Steryl-ester acylhydrolase (EC 3.1.1.13), encoded by V3C99_000399 or V3C99_000401 or V3C99_000731.
- cholesterol-ester-9,12,15,18,21-tetra + H2O -> (9Z,12Z,15Z,18Z,21Z)-TPA + cholesterol + H+ in the lysosome. Steryl-ester acylhydrolase (EC 3.1.1.13), encoded by V3C99_000399 or V3C99_000401 or V3C99_000731.
- cholesterol-ester-9,12,15,18-tetraco + H2O -> (9Z,12Z,15Z,18Z)-TTA + cholesterol + H+ in the lysosome. Steryl-ester acylhydrolase (EC 3.1.1.13), encoded by V3C99_000399 or V3C99_000401 or V3C99_000731.
- cholesterol-ester-9-eicose + H2O -> 9-eicosenoic acid + cholesterol + H+ in the lysosome. Steryl-ester acylhydrolase (EC 3.1.1.13), encoded by V3C99_000399 or V3C99_000401 or V3C99_000731.
- cholesterol-ester-9-heptade + H2O -> 9-heptadecylenic acid + cholesterol + H+ in the lysosome. Steryl-ester acylhydrolase (EC 3.1.1.13), encoded by V3C99_000399 or V3C99_000401 or V3C99_000731.
- cholesterol-ester-9-octa + H2O -> cholesterol + elaidate + H+ in the lysosome. Steryl-ester acylhydrolase (EC 3.1.1.13), encoded by V3C99_000399 or V3C99_000401 or V3C99_000731.
- cholesterol-ester-9-tetrade + H2O -> (9E)-tetradecenoic acid + cholesterol + H+ in the lysosome. Steryl-ester acylhydrolase (EC 3.1.1.13), encoded by V3C99_000399 or V3C99_000401 or V3C99_000731.
- cholesterol-ester-arach + H2O -> arachidonate + cholesterol + H+ in the lysosome. Steryl-ester acylhydrolase (EC 3.1.1.13), encoded by V3C99_000399 or V3C99_000401 or V3C99_000731. PMID 11230747, 8112342.
- cholesterol-ester-cis-vac + H2O -> cholesterol + cis-vaccenic acid + H+ in the lysosome. Steryl-ester acylhydrolase (EC 3.1.1.13), encoded by V3C99_000399 or V3C99_000401 or V3C99_000731.
- cholesterol-ester-dihomo-gamma + H2O -> cholesterol + dihomo-gamma-linolenate + H+ in the lysosome. Steryl-ester acylhydrolase (EC 3.1.1.13), encoded by V3C99_000399 or V3C99_000401 or V3C99_000731.
- cholesterol-ester-docosa + H2O -> behenic acid + cholesterol + H+ in the lysosome. Steryl-ester acylhydrolase (EC 3.1.1.13), encoded by V3C99_000399 or V3C99_000401 or V3C99_000731.
- cholesterol-ester-eico + H2O -> cholesterol + eicosanoate + H+ in the lysosome. Steryl-ester acylhydrolase (EC 3.1.1.13), encoded by V3C99_000399 or V3C99_000401 or V3C99_000731.
- cholesterol-ester-gamma-lin + H2O -> cholesterol + gamma-linolenate + H+ in the lysosome. Steryl-ester acylhydrolase (EC 3.1.1.13), encoded by V3C99_000399 or V3C99_000401 or V3C99_000731.
- cholesterol-ester-heneico + H2O -> cholesterol + H+ + heneicosanoic acid in the lysosome. Steryl-ester acylhydrolase (EC 3.1.1.13), encoded by V3C99_000399 or V3C99_000401 or V3C99_000731.
- cholesterol-ester-hepta + H2O -> cholesterol + H+ + margaric acid in the lysosome. Steryl-ester acylhydrolase (EC 3.1.1.13), encoded by V3C99_000399 or V3C99_000401 or V3C99_000731.
- cholesterol-ester-hexacosa + H2O -> cerotic acid + cholesterol + H+ in the lysosome. Steryl-ester acylhydrolase (EC 3.1.1.13), encoded by V3C99_000399 or V3C99_000401 or V3C99_000731.
- cholesterol-ester-hexecose + H2O -> cholesterol + H+ + ximenic acid in the lysosome. Steryl-ester acylhydrolase (EC 3.1.1.13), encoded by V3C99_000399 or V3C99_000401 or V3C99_000731.
- cholesterol-ester-laur + H2O -> cholesterol + H+ + lauric acid in the lysosome. Steryl-ester acylhydrolase (EC 3.1.1.13), encoded by V3C99_000399 or V3C99_000401 or V3C99_000731.
- cholesterol-ester-lin + H2O -> cholesterol + H+ + linoleate in the lysosome. Steryl-ester acylhydrolase (EC 3.1.1.13), encoded by V3C99_000399 or V3C99_000401 or V3C99_000731. PMID 11230747, 8112342.
- cholesterol-ester-linolen + H2O -> cholesterol + H+ + linolenate in the lysosome. Steryl-ester acylhydrolase (EC 3.1.1.13), encoded by V3C99_000399 or V3C99_000401 or V3C99_000731.
- cholesterol-ester-myrist + H2O -> cholesterol + H+ + myristic acid in the lysosome. Steryl-ester acylhydrolase (EC 3.1.1.13), encoded by V3C99_000399 or V3C99_000401 or V3C99_000731.
- cholesterol-ester plasma pool <-> 0.0001 cholesterol-ester-10,13,16,19-docosa + 0.0001 cholesterol-ester-10,13,16-docosa + 0.0001 cholesterol-ester-10-hepta + 0.0001 cholesterol-ester-11,14,17-eico + 0.0001 cholesterol-ester-11,14-eicosa + 0.0001 cholesterol-ester-11-docose + 0.0001 cholesterol-ester-11-eico + 0.0001 cholesterol-ester-12,15,18,21-tetracosa + 0.0001 cholesterol-ester-13,16,19-doco + 0.0001 cholesterol-ester-13,16-docosa + 0.0001 cholesterol-ester-13-docose + 0.0001 cholesterol-ester-13-eicose + 0.0001 cholesterol-ester-13-octade + 0.0001 cholesterol-ester-15-tetra + 0.0041 cholesterol-ester-4,7,10,13,16,19-doco + 0.0001 cholesterol-ester-4,7,10,13,16-docosa + 0.0071 cholesterol-ester-5,8,11,14,17-eico + 0.0001 cholesterol-ester-5,8,11-eico + 0.0001 cholesterol-ester-5-tetra + 0.0001 cholesterol-ester-6,9,12,15,18,21-tetra + 0.0001 cholesterol-ester-6,9,12,15,18-tetraco + 0.0001 cholesterol-ester-6,9,12,15-octa + 0.0001 cholesterol-ester-6,9-octa + 0.0001 cholesterol-ester-7,10,13,16,19-docosa + 0.0001 cholesterol-ester-7,10,13,16-docosa + 0.0406 cholesterol-ester-7-hexa + 0.0001 cholesterol-ester-7-octade + 0.0001 cholesterol-ester-7-tetrade + 0.0001 cholesterol-ester-8,11,14,17-eico + 0.0001 cholesterol-ester-8,11-eico + 0.0001 cholesterol-ester-9,12,15,18,21-tetra + 0.0001 cholesterol-ester-9,12,15,18-tetraco + 0.0001 cholesterol-ester-9-eicose + 0.0001 cholesterol-ester-9-heptade + 0.0001 cholesterol-ester-9-octa + 0.0001 cholesterol-ester-9-tetrade + 0.0518 cholesterol-ester-arach + 0.0001 cholesterol-ester-cis-vac + 0.005 cholesterol-ester-dihomo-gamma + 0.0001 cholesterol-ester-docosa + 0.0001 cholesterol-ester-eico + 0.0001 cholesterol-ester-gamma-lin + 0.0001 cholesterol-ester-heneico + 0.0001 cholesterol-ester-hepta + 0.0001 cholesterol-ester-hexacosa + 0.0001 cholesterol-ester-hexecose + 0.0001 cholesterol-ester-laur + 0.5254 cholesterol-ester-lin + 0.0061 cholesterol-ester-linolen + 0.0081 cholesterol-ester-myrist + 0.0001 cholesterol-ester-nanode + 0.1958 cholesterol-ester-ol + 0.138 cholesterol-ester-palm + 0.0001 cholesterol-ester-palmn + 0.0001 cholesterol-ester-penta + 0.0132 cholesterol-ester-stea + 0.0001 cholesterol-ester-tetraco + 0.0001 cholesterol-ester-trico + 0.0001 cholesterol-ester-tridec in the endoplasmic reticulum. MAR03622, no gene assigned.
- cholesterol-ester-10,13,16,19-docosa + H2O -> 10,13,16,19-docosatetraenoic acid + cholesterol + H+ in the endoplasmic reticulum. Steryl-ester acylhydrolase (EC 3.1.1.13), encoded by V3C99_000399 or V3C99_000401 or V3C99_000731.
- cholesterol + lauroyl-CoA -> cholesterol-ester-laur + CoA in the endoplasmic reticulum. Acyl-CoA:cholesterol O-acyltransferase (EC 2.3.1.26), encoded by V3C99_004758.
- cholesterol-ester-laur + H2O -> cholesterol + H+ + lauric acid in the endoplasmic reticulum. Steryl-ester acylhydrolase (EC 3.1.1.13), encoded by V3C99_000399 or V3C99_000401 or V3C99_000731.
- cholesterol + tridecanoyl-CoA -> cholesterol-ester-tridec + CoA in the endoplasmic reticulum. Acyl-CoA:cholesterol O-acyltransferase (EC 2.3.1.26), encoded by V3C99_004758.
- cholesterol-ester-tridec + H2O -> cholesterol + H+ + tridecylic acid in the endoplasmic reticulum. Steryl-ester acylhydrolase (EC 3.1.1.13), encoded by V3C99_000399 or V3C99_000401 or V3C99_000731.
- cholesterol + myristoyl-CoA -> cholesterol-ester-myrist + CoA in the endoplasmic reticulum. Acyl-CoA:cholesterol O-acyltransferase (EC 2.3.1.26), encoded by V3C99_004758.
- cholesterol-ester-myrist + H2O -> cholesterol + H+ + myristic acid in the endoplasmic reticulum. Steryl-ester acylhydrolase (EC 3.1.1.13), encoded by V3C99_000399 or V3C99_000401 or V3C99_000731.
- (9E)-tetradecenoyl-CoA + cholesterol -> cholesterol-ester-9-tetrade + CoA in the endoplasmic reticulum. Acyl-CoA:cholesterol O-acyltransferase (EC 2.3.1.26), encoded by V3C99_004758.
- cholesterol-ester-9-tetrade + H2O -> (9E)-tetradecenoic acid + cholesterol + H+ in the endoplasmic reticulum. Steryl-ester acylhydrolase (EC 3.1.1.13), encoded by V3C99_000399 or V3C99_000401 or V3C99_000731.
- (7Z)-tetradecenoyl-CoA + cholesterol -> cholesterol-ester-7-tetrade + CoA in the endoplasmic reticulum. Acyl-CoA:cholesterol O-acyltransferase (EC 2.3.1.26), encoded by V3C99_004758.
- cholesterol-ester-7-tetrade + H2O -> (7Z)-tetradecenoic acid + cholesterol + H+ in the endoplasmic reticulum. Steryl-ester acylhydrolase (EC 3.1.1.13), encoded by V3C99_000399 or V3C99_000401 or V3C99_000731.
- 5-tetradecenoyl-CoA + cholesterol -> cholesterol-ester-5-tetra + CoA in the endoplasmic reticulum. Acyl-CoA:cholesterol O-acyltransferase (EC 2.3.1.26), encoded by V3C99_004758.
- cholesterol-ester-5-tetra + H2O -> cholesterol + H+ + physeteric acid in the endoplasmic reticulum. Steryl-ester acylhydrolase (EC 3.1.1.13), encoded by V3C99_000399 or V3C99_000401 or V3C99_000731.
- cholesterol + pentadecanoyl-CoA -> cholesterol-ester-penta + CoA in the endoplasmic reticulum. Acyl-CoA:cholesterol O-acyltransferase (EC 2.3.1.26), encoded by V3C99_004758.
- cholesterol-ester-penta + H2O -> cholesterol + H+ + pentadecylic acid in the endoplasmic reticulum. Steryl-ester acylhydrolase (EC 3.1.1.13), encoded by V3C99_000399 or V3C99_000401 or V3C99_000731.
- cholesterol + palmitoyl-CoA -> cholesterol-ester-palm + CoA in the endoplasmic reticulum. Acyl-CoA:cholesterol O-acyltransferase (EC 2.3.1.26), encoded by V3C99_004758. PMID 2760547, 7822296, 9242919.
- cholesterol-ester-palm + H2O -> cholesterol + H+ + palmitate in the endoplasmic reticulum. Steryl-ester acylhydrolase (EC 3.1.1.13), encoded by V3C99_000399 or V3C99_000401 or V3C99_000731. PMID 11230747, 8112342.
- 7-hexadecenoyl-CoA + cholesterol -> cholesterol-ester-7-hexa + CoA in the endoplasmic reticulum. Acyl-CoA:cholesterol O-acyltransferase (EC 2.3.1.26), encoded by V3C99_004758.
- cholesterol-ester-7-hexa + H2O -> 7-palmitoleic acid + cholesterol + H+ in the endoplasmic reticulum. Steryl-ester acylhydrolase (EC 3.1.1.13), encoded by V3C99_000399 or V3C99_000401 or V3C99_000731.
- cholesterol + palmitoleoyl-CoA -> cholesterol-ester-palmn + CoA in the endoplasmic reticulum. Acyl-CoA:cholesterol O-acyltransferase (EC 2.3.1.26), encoded by V3C99_004758. PMID 2760547, 7822296, 9242919.
- cholesterol-ester-palmn + H2O -> cholesterol + H+ + palmitolate in the endoplasmic reticulum. Steryl-ester acylhydrolase (EC 3.1.1.13), encoded by V3C99_000399 or V3C99_000401 or V3C99_000731. PMID 11230747, 8112342.
- cholesterol + heptadecanoyl-CoA -> cholesterol-ester-hepta + CoA in the endoplasmic reticulum. Acyl-CoA:cholesterol O-acyltransferase (EC 2.3.1.26), encoded by V3C99_004758.
- cholesterol-ester-hepta + H2O -> cholesterol + H+ + margaric acid in the endoplasmic reticulum. Steryl-ester acylhydrolase (EC 3.1.1.13), encoded by V3C99_000399 or V3C99_000401 or V3C99_000731.
- (10Z)-heptadecenoyl-CoA + cholesterol -> cholesterol-ester-10-hepta + CoA in the endoplasmic reticulum. Acyl-CoA:cholesterol O-acyltransferase (EC 2.3.1.26), encoded by V3C99_004758.
- cholesterol-ester-10-hepta + H2O -> (10Z)-heptadecenoic acid + cholesterol + H+ in the endoplasmic reticulum. Steryl-ester acylhydrolase (EC 3.1.1.13), encoded by V3C99_000399 or V3C99_000401 or V3C99_000731.
- 9-heptadecenoyl-CoA + cholesterol -> cholesterol-ester-9-heptade + CoA in the endoplasmic reticulum. Acyl-CoA:cholesterol O-acyltransferase (EC 2.3.1.26), encoded by V3C99_004758.
- cholesterol-ester-9-heptade + H2O -> 9-heptadecylenic acid + cholesterol + H+ in the endoplasmic reticulum. Steryl-ester acylhydrolase (EC 3.1.1.13), encoded by V3C99_000399 or V3C99_000401 or V3C99_000731.
- cholesterol + stearoyl-CoA -> cholesterol-ester-stea + CoA in the endoplasmic reticulum. Acyl-CoA:cholesterol O-acyltransferase (EC 2.3.1.26), encoded by V3C99_004758. PMID 2760547, 7822296, 9242919.
- cholesterol-ester-stea + H2O -> cholesterol + H+ + stearate in the endoplasmic reticulum. Steryl-ester acylhydrolase (EC 3.1.1.13), encoded by V3C99_000399 or V3C99_000401 or V3C99_000731. PMID 11230747, 8112342.